L20_leader regulon
Petrotoga mobilis SJ95, RegPrecise 3

Biological process: Ribosome biogenesis
Regulator family: RF00558
Regulog: L20_leader - Thermotogales
Regulator type: RNA regulatory element
Size: 3 genes in 1 operons
Method: comparative genomics reconstruction; positions are relative to the first gene's start codon

Regulated operons:
Operon infC-rpmI-rplT
  Element: AGGTAAAGAGGAAGT... at -177 (score 27.8)
  infC (Pmob_0709): Translation initiation factor 3
  rpmI (Pmob_0710): LSU ribosomal protein L35p
  rplT (Pmob_0711): LSU ribosomal protein L20p
